Complex: P2RY4-TMED2 complex
Species: Homo sapiens
Database: CORUM
Description: p24A and p23 are specific cargo receptors of GPCRs and differentially control GPCR trafficking in the biosynthetic pathway, and thereby, p24A and p23 regulate GPCR signaling in astrocytes (PMID: 21219331).
Synonyms: P2Y4R-p24A complex
Functions: intracellular protein transport; G protein-coupled receptor signaling pathway; G protein-coupled purinergic nucleotide receptor signaling pathway; purinergic nucleotide receptor signaling pathway
Cell line: HEK293 cells
Purification: coimmunoprecipitation
Reference: PMID 21219331

Subunits (2):
- P2RY4 (pyrimidinergic receptor P2Y4): P2Y purinoceptor 4
- TMED2 (transmembrane p24 trafficking protein 2): Transmembrane emp24 domain-containing protein 2
